A compound

Properties:
- Formula: C20H32O6
- Exact mass: 368.2199
- Mol weight: 368.46

Reactions:
- 6-Keto-prostaglandin F1alpha + Acceptor <=> this compound + Reduced acceptor (R05059)

Pathways:
- Arachidonic acid metabolism (map00590)
- Metabolic pathways (map01100)

Classification:
- Lipids > FA  Fatty acyls > FA03 Eicosanoids > FA0301 Prostaglandins

This compound is 6-Keto-prostaglandin E1.
KEGG compound C05962
Also called: 6-Keto-PGE1

Cross-references:
- CAS: 67786-53-2
- PubChem: 8246
- LIPIDMAPS: LMFA03010012
- NIKKAJI: J428.385F
